Alpha-ribazole biosynthesis: steps and enzymes across species

Class: Nucleoside biosynthesis. Curated in 205 organisms.

Sub-pathway: alpha-ribazole from 5,6-dimethylbenzimidazole
Step 1 of 2:
- Nicotinate-nucleotide--dimethylbenzimidazole phosphoribosyltransferase (EC 2.4.2.21), 205 proteins: 5,6-dimethylbenzimidazole + nicotinate beta-D-ribonucleotide = alpha-ribazole 5'-phosphate + nicotinate + H(+)
Step 2 of 2:
- Adenosylcobalamin/alpha-ribazole phosphatase (EC 3.1.3.73), 3 proteins: adenosylcob(III)alamin 5'-phosphate + H2O = adenosylcob(III)alamin + phosphate; alpha-ribazole 5'-phosphate + H2O = alpha-ribazole + phosphate
- Bifunctional protein Rv2228c (EC 3.1.26.4, 3.1.3.73), 1 protein: Endonucleolytic cleavage to 5'-phosphomonoester.; adenosylcob(III)alamin 5'-phosphate + H2O = adenosylcob(III)alamin + phosphate; alpha-ribazole 5'-phosphate + H2O = alpha-ribazole + phosphate
